MNXR149863: N-substituted formamide deformylase

Reaction: N-benzylformamide (MNXM3065) = benzylamine (MNXM3542) + formate (MNXM39)
Not balanced or not checked.
Compounds:
- N-benzylformamide (MNXM3065; chebi:41117), C8H9NO, charge 0, SMILES O=CNCC1=CC=CC=C1
- benzylamine (MNXM3542; chebi:225238), C7H10N, charge 1, SMILES [NH3+]CC1=CC=CC=C1
- formate (MNXM39; chebi:15740), CHO2, charge -1, SMILES [H]C(=O)[O-]
EC numbers: 3.5.1.91 (N-substituted formamide deformylase)

The same reaction in each source database:
- SABIO-RK 8363: N-Benzylformamide = Formate + Benzylamine
